Candidate Homo sapiens genes, from OCR of the figure and alias matching: TRADD, FADD, TRAF2

Caption: Formation of the NFκB-stimulating TNFR1 signaling complex. The classical NFκB pathway is activated by a broad range of stimuli, including TNF-α. Binding of TNF-α to TNFR1 triggers recruitment of the death domain-containing proteins RIP1 and TRADD. Next, complex TRAF2-cIAP1/2 is recruited to TNFR1-bound TRADD. Recruitment of IKK2 subunit to TRADD-bound TRAF2 stimulates kinase activity of the IKK complex, following by proteolytic degradation of IκB proteins. p65/p50 complex (NFκB) is translocated to the nucleus to activate transcription of target genes. Alternative NFκB pathway (not shown) is activated by a limited subgroup of TNF ligands and involves activation of NIK-mediated stimulation of IKK1 and conversion of p100-containing NFκB complexes into p52-containing NFκB complexes by proteolytic processing of p100 to p52. In addition, in TNF-mediated apoptosis, receptor aggregation results in recruitment of the adaptor protein Fas-associated death domain (FADD/MORT1) and caspase-8. Caspase-8 becomes activated and initiates apoptosis by direct cleavage of downstream effector caspases. The mitochondrial pathway is initiated by the release of apoptogenic factors such as cytochrome c, or Smac from mitochondria into the cytosol, which trigger caspase-3 activation through the formation of the cytochrome c/Apaf-1/caspase-9-containing apoptosome complex.
Paper: Cell Signals Influencing Hepatic Fibrosis. Min Cong, et al. Int J Hepatol. 2012;2012:158547. PMC3437636, Figure 2
Pathway figure: Formation of the NFKB-stimulating TNFR1 signaling complex
